Relations of Homo sapiens MED14 in PhosphoSitePlus, through Pathway Commons

MED14 has its phosphorylation controlled by MAPK1 [PMID 15302935, 18452278, 19369195, 22424773, 23749302, 24049075 and 2 more]; MAPK3 [PMID 15302935, 18452278, 19369195, 22424773, 23749302, 24049075 and 2 more].